Compound: (E)-4-(Trimethylammonio)but-2-enoate
KEGG compound C04114
Also called: Crotono-betaine; Crotonobetaine

Properties:
Formula: C7H13NO2
Exact mass: 143.0946
Mol weight: 143.18

Reactions:
(E)-4-(Trimethylammonio)but-2-enoyl-CoA + L-Carnitine <=> (E)-4-(Trimethylammonio)but-2-enoate + L-Carnitinyl-CoA (R10643, EC 2.8.3.21)

Pathways:
ABC transporters (map02010)

Cross-references:
PubChem: 6803
ChEBI: 17237 1774
J-GLOBAL: J526.836B
